a 1-acyl-sn-glycero-3-phospho-(1D-myo-inositol) + 1-hexadecanoyl-sn-glycero-3-phosphocholine = a 1-acyl-2-hexadecanoyl-sn-glycero-3-phospho-(1D-myo-inositol) + sn-glycerol 3-phosphocholine
Rhea reaction RHEA:41352

Left side:
- a 1-acyl-sn-glycero-3-phospho-(1D-myo-inositol) [1-acyl-sn-glycero-3-phospho-1D-myo-inositol(1−)]: CHEBI:64771; formula C10H17O12PR, charge -1; SMILES *C(=O)OC[C@@H](O)COP(=O)([O-])O[C@@H]1[C@H](O)[C@H](O)[C@@H](O)[C@H](O)[C@H]1O
- 1-hexadecanoyl-sn-glycero-3-phosphocholine: CHEBI:72998; formula C24H50NO7P, charge 0; SMILES CCCCCCCCCCCCCCCC(=O)OC[C@@H](O)COP(=O)([O-])OCC[N+](C)(C)C
Right side:
- a 1-acyl-2-hexadecanoyl-sn-glycero-3-phospho-(1D-myo-inositol) [1-acyl-2-hexadecanoyl-sn-glycero-3-phospho-1D-myo-inositol(1−)]: CHEBI:64874; formula C26H47O13PR, charge -1; SMILES *C(=O)OC[C@H](COP(=O)([O-])O[C@@H]1[C@H](O)[C@H](O)[C@@H](O)[C@H](O)[C@H]1O)OC(=O)CCCCCCCCCCCCCCC
- sn-glycerol 3-phosphocholine [choline alfoscerate]: CHEBI:16870; formula C8H20NO6P, charge 0; SMILES C[N+](C)(C)CCOP(=O)([O-])OC[C@H](O)CO
Reaction SMILES (left to right): *C(=O)OC[C@@H](O)COP(=O)([O-])O[C@@H]1[C@H](O)[C@H](O)[C@@H](O)[C@H](O)[C@H]1O.CCCCCCCCCCCCCCCC(=O)OC[C@@H](O)COP(=O)([O-])OCC[N+](C)(C)C>>*C(=O)OC[C@H](COP(=O)([O-])O[C@@H]1[C@H](O)[C@H](O)[C@@H](O)[C@H](O)[C@H]1O)OC(=O)CCCCCCCCCCCCCCC.C[N+](C)(C)CCOP(=O)([O-])OC[C@H](O)CO
Status: approved, chemically balanced.
Specific form of: a 1-acyl-sn-glycero-3-phospho-(1D-myo-inositol) + a 1-acyl-sn-glycero-3-phosphocholine = a 1,2-diacyl-sn-glycero-3-phospho-(1D-myo-inositol) + sn-glycerol 3-phosphocholine (RHEA:44652)

Enzymes curated in Swiss-Prot (3 proteins, 3 organisms):
- Rattus norvegicus (Rat): Aspg, 60 kDa lysophospholipase (O88202; physiological direction left-to-right; experimental; PMID:10320809)
- Homo sapiens (Human): ASPG, 60 kDa lysophospholipase (Q86U10; physiological direction left-to-right; by similarity)
- Mus musculus (Mouse): Aspg, 60 kDa lysophospholipase (A0JNU3; physiological direction left-to-right; by similarity)

Literature: PMID:10320809
